Organism: Drosophila melanogaster (Fruit fly)

Member: Dihydropyrimidinase CRMP, gene CRMP, UniProt Q8IPQ2, EC 3.5.2.2
  5,6-dihydrouracil + H2O => 3-(carbamoylamino)propanoate + H(+) [RHEA:16121] PMID:22649077
  5,6-dihydrothymine + H2O => 3-(carbamoylamino)-2-methylpropanoate + H(+) [RHEA:37335]
  Cofactors: Zn(2+)
  Function: [Isoform E]: Dihydropyrimidinase, which catalyzes the second step of reductive pyrimidine degradation, the reversible hydrolytic ring opening of dihydropyrimidines (PubMed:22649077). Can catalyze the ring opening of 5,6-dihydrouracil to N-carbamoyl-alanine (PubMed:22649077). Can catalyze the ring opening of 5,6-dihydrothymine to N-carbamoyl-amino isobutyrate (By similarity).
  Function: [Isoform A]: Collapsin response mediator protein-ortholog involved in Ras and Rac signaling pathways (PubMed:22649077). Lacks Dihydropyrimidinase activity (PubMed:22649077). Regulates asymmetric centrosome movement during asymmetric cell division of sensory organ precursor cells (PubMed:23720047). May regulate dynein involvement in apical localization of centrosomes by promoting Notch signaling and controlling the duration of Rab11 accumulation around the centrosome (PubMed:23720047). Involved in learning and memory (PubMed:22649077). Involved in regulating circadian rhythm (PubMed:22649077, PubMed:33856646).
  Evidence for the pathway: curator inference (PMID:16361227)
Member: Beta-ureidopropionase pyd3, gene pyd3, UniProt Q9VI04, EC 3.5.1.6
  3-(carbamoylamino)-2-methylpropanoate + H2O + 2 H(+) => (R)-3-amino-2-methylpropanoate + NH4(+) + CO2 [RHEA:37339]
  3-(carbamoylamino)propanoate + H2O + 2 H(+) => beta-alanine + NH4(+) + CO2 [RHEA:11184]
  Location: Cytoplasm
  Evidence for the pathway: curator inference (PMID:16361227)
Member: Dihydropyrimidine dehydrogenase [NADP(+)] su(r), gene su(r), UniProt Q9W374, EC 1.3.1.2
  uracil + NADPH + H(+) => 5,6-dihydrouracil + NADP(+) [RHEA:18093]
  thymine + NADPH + H(+) => 5,6-dihydrothymine + NADP(+) [RHEA:58284]
  Cofactors: FAD, FMN, [4Fe-4S] cluster
  Location: Cytoplasm, cytosol
  Evidence for the pathway: curator inference (PMID:16361227)

Pathway: pyrimidine nucleotide metabolism (nucleotide metabolism) in Drosophila melanogaster (Fruit fly).
